Curated lipid reactions of one Saccharomyces cerevisiae S288c enzyme (SwissLipids):

- 1,2,3-tri-(9Z-octadecenoyl)-glycerol + H2O => (9Z)-octadecenoate + di-(9Z)-octadecenoylglycerol + H+ [RHEA:38576]
- H2O + 1,2,3-tributanoylglycerol => H+ + dibutanoylglycerol + butyrate [RHEA:40476]
- H2O + 1,2,3-trioctanoylglycerol => dioctanoylglycerol + octanoate + H+ [RHEA:47865]
- H2O + di-(9Z)-octadecenoylglycerol => H+ + (9Z)-octadecenoylglycerol + (9Z)-octadecenoate [RHEA:47869]
- dioctanoylglycerol + H2O => H+ + octanoate + octanoylglycerol [RHEA:47881]

Name of this entry: TGL2 (Triacylglycerol lipase 2, P54857), Saccharomyces cerevisiae S288c.